Curated chemical-gene interactions, Comparative Toxicogenomics Database
Organism: Danio rerio

Effects on cell and tissue processes:
- the compound affects hatching, in Ovum, Embryo, Nonmammalian (PMID 31933405)
- the compound results in increased negative regulation of heart rate, in Heart (PMID 31933405)

Compound: Allura Red AC Dye (MeSH C005915)
